Reaction: 5(S)-HETE + NADP+ <=> 5-OxoETE + NADPH + H+
KEGG reaction R13040

## Equation
5(S)-HETE + NADP+ <=> 5-OxoETE + NADPH + H+

## Compounds
* NADPH (C00005, C21H30N7O17P3)
* NADP+ (C00006, C21H29N7O17P3)
* H+ (C00080, H)
* 5(S)-HETE (C04805, C20H32O3)
* 5-OxoETE (C14732, C20H30O3)

## Substrate-product pairs
* 5(S)-HETE / 5-OxoETE (RC00241)

## Pathways
* Arachidonic acid metabolism (map00590)
* Metabolic pathways (map01100)

## Enzymes
* (EC 1.1.1.-)

## Comment
* 5-hydroxyeicosanoid dehydrogenase

## References
* Powell WS and Rokach J. The eosinophil chemoattractant 5-oxo-ETE and the OXE receptor. Prog Lipid Res 52:651-65 (2013) PMID:24056189
